# glucose
Type: chemical
Organism: Homo sapiens
Identifier: CHEBI:17234

Targets:
- glucose (chemical) stabilizes HK2. PMID 26323688
- glucose (chemical) stabilizes Hexokinase (protein family). PMID 26323688
- glucose (chemical) down-regulates the activity of AMPK (complex) (indirect). PMID 18477450
- glucose (chemical) down-regulates the activity of PRKAA1 (indirect). PMID 18477450
- glucose (chemical) down-regulates the activity of AMPK (complex) by chemical inhibition. PMID 32745890